Organism: Pseudomonas aeruginosa PAO1
Location: Cytoplasmic Membrane
General function: transport

Gene Ontology
Component: membrane
Process: transport

Protein: NppC probable permease of ABC transporter (nppC, PA1808); also called oppD